A KEGG ortholog group

Pathways
  beta-Lactam resistance (map01501)

Modules
  Carbapenem resistance (M00851)

Functional classification
  KEGG Orthology (KO) > Brite Hierarchies > Protein families: signaling and cellular processes > Antimicrobial resistance genes
  Enzymes > 3. Hydrolases > 3.5  Acting on carbon-nitrogen bonds, other than peptide bonds > 3.5.2  In cyclic amides > 3.5.2.6  beta-lactamase
  Antimicrobial resistance genes > Gene variants > beta-Lactamase genes > Class D [MT]
  Antimicrobial resistance: KEGG signatures [br01600.html] > Signature KOs for antimicrobial resistance

Name of this ortholog: beta-lactamase class D OXA-60
KEGG ortholog K21277
Symbol: blaOXA-60
EC: 3.5.2.6

Cross-references
  COG: COG2602
  GO: 0008800 0008658

References
  Girlich D et al. OXA-60, a chromosomal, inducible, and imipenem-hydrolyzing class D beta-lactamase from Ralstonia pickettii. Antimicrob Agents Chemother 48:4217-25 (2004) doi:10.1128/AAC.48.11.4217-4225.2004
